Caption: Proposed E2 degradation pathways by aerobic bacteria (Solid lines indicate confirmed pathways. Dashed lines indicate uncertain pathways) [modified from Yu et al., 2013]
Paper: Diversity of estrogen biodegradation pathways and application in environmental bioremediation. Jaleela S. Hashem, et al. Front Microbiol. 2025;16(NA). PMC12507874, F3
Pathway figure: Proposed E2 degradation pathways by aerobic bacteria (Solid lines indicate confirmed pathways
